Malonyl-CoA biosynthesis in Francisella tularensis subsp. tularensis (strain FSC 198)

Class: Lipid metabolism

Sub-pathway: malonyl-CoA from acetyl-CoA
Step 1 of 1: Acetyl-coenzyme A carboxylase carboxyl transferase subunit alpha, gene accA (FTF1498c), UniProt Q14GB2, EC 2.1.3.15
  N(6)-carboxybiotinyl-L-lysyl-[protein] + acetyl-CoA = N(6)-biotinyl-L-lysyl-[protein] + malonyl-CoA [RHEA:54728]
  Location: Cytoplasm
  Function: Component of the acetyl coenzyme A carboxylase (ACC) complex. First, biotin carboxylase catalyzes the carboxylation of biotin on its carrier protein (BCCP) and then the CO(2) group is transferred by the carboxyltransferase to acetyl-CoA to form malonyl-CoA.
  Evidence for the pathway: by sequence model
